TC 4.D: Polysaccharide Synthase/Exporters

Several processive glycosyl transferases involved in exopolysaccharide synthesis have been implicated in polysaccharide secretion. The two processes are probably coupled in a group translocation process so that the substrates are in the cytoplasm but the polymeric product appears in the extracytoplasmic environment.

4.D.1  The Putative Vectorial Glycosyl Polymerization (VGP) Family
4.D.2  The Glycosyl Transferase 2 (GT2) Family
4.D.3  The Glycan Glucosyl Transferase (OpgH) Family